MNXR162404: 6-pyruvoyl tetrahydro pterin synthase(6hmhpt forming)

Reaction: 7,8-dihydroneopterin 3'-triphosphate + H2O = H(+) + triphosphate + 6-hydroxymethyl-7,8-dihydropterin + glycolaldehyde
Mass and charge balanced.

The same reaction in each source database:
- BiGG PTHPS2 (6-pyruvoyl tetrahydro pterin synthase(6hmhpt forming)): 6-hydroxymethyl dihydropterin + Glycolaldehyde + Inorganic triphosphate = 2-Amino-4-hydroxy-6-(erythro-1,2,3-trihydroxypropyl)dihydropteridine triphosphate + H2O H2O
- BiGG PTHPS3 (6-pyruvoyl tetrahydro pterin synthase(2ahhmp forming)): Glycolaldehyde + Inorganic triphosphate + 2 Amino 4 hydroxy 6 hydroxymethyl 7 8 dihydropteridine C7H9N5O2 = 2-Amino-4-hydroxy-6-(erythro-1,2,3-trihydroxypropyl)dihydropteridine triphosphate + H2O H2O
